Equation: 2 N-(3-carboxypropanoyl)-N-hydroxycadaverine + 2 ATP = bisucaberin + 2 AMP + 2 diphosphate + 2 H(+)
Left side:
- 2 x N-(3-carboxypropanoyl)-N-hydroxycadaverine [N-(3-carboxypropanoyl)-N-hydroxycadaverine zwitterion]: CHEBI:229778; formula C9H18N2O4, charge 0; SMILES [NH3+]CCCCCN(O)C(=O)CCC(=O)[O-]
- 2 x ATP [ATP(4−)]: CHEBI:30616; formula C10H12N5O13P3, charge -4; SMILES Nc1ncnc2c1ncn2[C@@H]1O[C@H](COP(=O)([O-])OP(=O)([O-])OP(=O)([O-])[O-])[C@@H](O)[C@H]1O
Right side:
- bisucaberin [1,12-Dihydroxy-1,6,12,17-tetraazacyclodocosane-2,5,13,16-tetrone]: CHEBI:177848; formula C18H32N4O6, charge 0; SMILES O=C1CCC(=O)N(O)CCCCCNC(=O)CCC(=O)N(O)CCCCCN1
- 2 x AMP [adenosine 5'-monophosphate(2−)]: CHEBI:456215; formula C10H12N5O7P, charge -2; SMILES Nc1ncnc2c1ncn2[C@@H]1O[C@H](COP(=O)([O-])[O-])[C@@H](O)[C@H]1O
- 2 x diphosphate [diphosphate(3−)]: CHEBI:33019; formula HO7P2, charge -3; SMILES O=P([O-])([O-])OP(=O)([O-])O
- 2 x H(+) [hydron]: CHEBI:15378; formula H, charge 1; SMILES [H+]
Reaction SMILES (left to right): [NH3+]CCCCCN(O)C(=O)CCC(=O)[O-].[NH3+]CCCCCN(O)C(=O)CCC(=O)[O-].NC1=NC=NC2=C1N=CN2[C@@H]1O[C@H](COP(=O)([O-])OP(=O)([O-])OP(=O)([O-])[O-])[C@@H](O)[C@H]1O.NC1=NC=NC2=C1N=CN2[C@@H]1O[C@H](COP(=O)([O-])OP(=O)([O-])OP(=O)([O-])[O-])[C@@H](O)[C@H]1O>>O=C1CCC(=O)N(O)CCCCCNC(=O)CCC(=O)N(O)CCCCCN1.NC1=NC=NC2=C1N=CN2[C@@H]1O[C@H](COP(=O)([O-])[O-])[C@@H](O)[C@H]1O.NC1=NC=NC2=C1N=CN2[C@@H]1O[C@H](COP(=O)([O-])[O-])[C@@H](O)[C@H]1O.O=P([O-])([O-])OP(=O)([O-])O.O=P([O-])([O-])OP(=O)([O-])O.[H+].[H+]
Status: approved, chemically balanced.

Enzymes curated in Swiss-Prot (1 proteins, 1 organisms):
- Aliivibrio salmonicida (strain LFI1238) (Vibrio salmonicida (strain LFI1238)): bibC (B6EP94; physiological direction left-to-right; experimental; PMID:18956041)

Literature: PMID:18956041

Enzyme classification: EC 6.3.2.64, bisucaberin synthase
Cross-references: MetaCyc RXN-24287
Comment: Multi-step reaction: RHEA:79295 + RHEA:79299
Rhea entry RHEA:79291.
